ANNEXIN signalling
Organism: Homo sapiens
Source: CellChatDB v2

Ligand -> receptor pairs (+ joins subunits):
- ANXA1 -> FPR2 (secreted signaling; PMID 23230437)
- ANXA1 -> FPR1 (secreted signaling; PMID 23230437)
- ANXA1 -> FPR2+FPR3 (secreted signaling; PMID 22610094)
- MT-RNR2 -> FPR2 (secreted signaling; PMID 15465011)
- ANXA1 -> FPR3 (secreted signaling; PMID 33082511)
- MT-RNR2 -> FPR3 (secreted signaling; PMID 15465011)

Ligand-side genes: ANXA1 (Annexin A1); MT-RNR2 (Humanin)
Receptor genes: FPR1 (N-formyl peptide receptor 1); FPR2 (N-formyl peptide receptor 2); FPR3 (N-formyl peptide receptor 3)